Data on one enzyme class from the literature (BRENDA) (part 2 of 5)
Reaction: Hydrolysis of (1->6)-alpha-D-glucosidic linkages in some oligosaccharides produced from starch and glycogen by EC 3.2.1.1 (alpha-amylase), and in isomaltose

Substrates and products (continued):
- isomaltose + H2O -> alpha-D-glucose + D-glucose; Weizmannia coagulans, Saccharomyces cerevisiae, Bifidobacterium breve, Bifidobacterium breve UCC2003 [Suzuki 1986, Frandsen 2002, Pokusaeva 2009]
- isomaltose + H2O -> alpha-D-glucose + D-glucose (i.e. alpha-D-Glc-(1->6)-D-Glc. Multifunctional enzyme that catalyzes also terminal alpha-1,4-linked, alpha-1,2-linked and alpha-1,3-linked glucose residues (EC 3.2.1.20/kojibiose/EC 3.2.1.84 hydrolase)); Sulfolobus acidocaldarius, Sulfolobus acidocaldarius DSM 639 [Choi 2013]
- isomaltotetraose + H2O -> 4 alpha-D-glucose; Weizmannia coagulans, Bacillus cereus, Parageobacillus thermoglucosidasius [Suzuki 1986, Suzuki 1982a, Suzuki 1979]
- isomaltotriose + H2O -> 3 alpha-D-glucose; Weizmannia coagulans, Bacillus cereus, Parageobacillus thermoglucosidasius, Bacillus sp. F5, Bifidobacterium breve, Bifidobacterium breve UCC2003 [Suzuki 1986, Suzuki 1982a, Suzuki 1979, Yamamoto 1990, Pokusaeva 2009]
- isomaltriose + H2O -> ?; Bifidobacterium adolescentis, Saccharomyces cerevisiae [van den Broek 2003, Deng 2014]
- isomaltulose + H2O -> D-glucose + D-fructose (the hydrolysing percentages are 37.7%); Lactiplantibacillus plantarum subsp. plantarum, Lactiplantibacillus plantarum subsp. plantarum ATCC 149917, Lactiplantibacillus plantarum subsp. plantarum LL441 [Delgado 2017]
- kojibiose + H2O -> 2 D-glucose (weak activity); Parageobacillus thermoglucosidasius [Suzuki 1979]
- maltodextrin + H2O -> ? (corn maltodextrin); Homo sapiens [Quezada-Calvillo 2008]
- maltoheptaose + H2O -> ? (low activity of mutant isomaltase); Suncus murinus [Takesue 2001]
- maltohexaose + H2O -> ? (low activity of mutant isomaltase); Suncus murinus [Takesue 2001]
- maltopentaose + H2O -> ?; Suncus murinus [Takesue 2001]
- maltopentose + H2O -> ?; Homo sapiens [Quezada-Calvillo 2008]
- maltose + H2O -> 2 D-glucose; Rattus norvegicus, Sus scrofa, Bacillus subtilis, Zalophus californianus, Homo sapiens, Bacillus sp. F5, Alkalihalophilus pseudofirmus, Alkalihalophilus pseudofirmus 703 [Hauri 1979, Sj๖str๖m 1980, Schönert 1998, Wacker 1984, Skovbjerg 1979, Yamamoto 1990, Sim 2010, Wang 2017]
- maltose + H2O -> 2 D-glucose (best substrate of the wild-type sucrase-isomaltase); Suncus murinus [Takesue 2001]
- maltose + H2O -> D-glucose + D-glucose; Homo sapiens [Quezada-Calvillo 2008]
- maltotetraose + H2O -> ?; Homo sapiens [Quezada-Calvillo 2008]
- maltotetraose + H2O -> ? (low activity of mutant isomaltase); Suncus murinus [Takesue 2001]
- maltotriitol + H2O -> D-glucose + maltitol; Bacillus sp. F5 [Yamamoto 1990]
- maltotriose + H2O -> ?; Homo sapiens [Quezada-Calvillo 2008]
- maltotriose + H2O -> ? (low activity of mutant isomaltase); Suncus murinus [Takesue 2001]
- maltotriose + H2O -> maltose + D-glucose; Bacillus sp. F5, Alkalihalophilus pseudofirmus, Alkalihalophilus pseudofirmus 703 [Yamamoto 1990, Wang 2017]
- maltulose + H2O -> alpha-D-glucose + D-fructose; Bifidobacterium breve, Bifidobacterium breve UCC2003 [Pokusaeva 2009]
- methyl alpha-D-glucopyranoside + H2O -> methanol + alpha-D-glucopyranose; Saccharomyces cerevisiae [Deng 2014]
- methyl-alpha-isomaltoside + H2O -> ?; Saccharomyces cerevisiae [Frandsen 2002]
- nigerose + H2O -> 2 D-glucose (weak activity); Thermoanaerobium sp., Thermoanaerobium sp. Tok6-B1, Parageobacillus thermoglucosidasius, Parageobacillus thermoglucosidasius KP 1006 [Plant 1988, Suzuki 1979]
- nigerose + H2O -> alpha-D-glucose + D-glucose; Bifidobacterium breve, Bifidobacterium breve UCC2003 [Pokusaeva 2009]
- p-nitrophenyl-alpha-D-glucopyranoside + H2O -> 4-nitrophenol + D-glucose; Saccharomyces cerevisiae [Khan 1967]
- p-nitrophenyl-alpha-D-glucopyranoside + H2O -> D-glucose + p-nitrophenol; Bacillus subtilis, Parageobacillus thermoglucosidasius, Parageobacillus thermoglucosidasius KP 1006, Thermoanaerobium sp., Bacillus cereus, Weizmannia coagulans, Bacillus flavocaldarius, Bacillus thermoamyloliquefaciens KP1071, Geobacillus stearothermophilus [Schönert 1998, Watanabe 1989, Plant 1988, Suzuki 1987, Suzuki 1986, Suzuki 1984, Suzuki 1983, Suzuki 1982a, Suzuki 1982b, Suzuki 1979, Watanabe 1991]
- palatinose + H2O -> alpha-D-glucose + D-fructose; Bifidobacterium breve, Bifidobacterium breve UCC2003 [Pokusaeva 2009]
- palatinose + H2O -> D-glucose + D-fructose; Saccharomyces cerevisiae [Deng 2014]
- palatinose + H2O -> D-glucose + fructose; Sus scrofa, Anser anser, Homo sapiens, Zalophus californianus, Callorhinus ursinus, Oryctolagus cuniculus [Sj๖str๖m 1980, Galand 1990, Beaulieu 1990, Wacker 1984, Skovbjerg 1979, Quaroni 1974]
- palatinose + H2O -> D-glucose + fructose (weak aktivity); Thermoanaerobium sp., Thermoanaerobium sp. Tok6-B1 [Plant 1988]
- panitol -> glucitol + maltitol; Bacillus sp. F5 [Yamamoto 1990]
- panose + H2O -> alpha-D-glucose + maltose (preference for the cleavage of the alpha-1,6 linkage); Bifidobacterium breve [Pokusaeva 2009]
- panose + H2O -> D-glucose + maltose; Thermoanaerobium sp., Thermoanaerobium sp. Tok6-B1, Bacillus cereus, Weizmannia coagulans, Parageobacillus thermoglucosidasius, Parageobacillus thermoglucosidasius KP 1006, Bacillus sp. F5 [Plant 1988, Suzuki 1986, Suzuki 1982a, Suzuki 1979, Yamamoto 1990]
- panose + H2O -> maltose + alpha-D-glucose (alpha-D-Glc-(1->6)-alpha-D-Glc-(1->4)-D-Glc. Multifunctional enzyme that catalyzes also terminal alpha-1,4-linked, alpha-1,2-linked and alpha-1,3-linked glucose residues (EC 3.2.1.20/kojibiose/EC 3.2.1.84 hydrolase)); Sulfolobus acidocaldarius, Sulfolobus acidocaldarius DSM 639 [Choi 2013]
- phenyl-alpha-D-glucopyranoside + H2O -> D-glucose + phenol; Weizmannia coagulans, Bacillus cereus [Suzuki 1986, Suzuki 1982a]
- pullulan + H2O -> ? (low activity); Suncus murinus [Takesue 2001]
- pullulan + H2O -> D-glucose + maltose; Pisum sativum [Kakefuda 1986]
- soluble starch + H2O -> ? (low activity of wild-type sucrase-isomaltase, very low activity of mutant isomaltase); Suncus murinus [Takesue 2001]
- sucrose + H2O -> D-fructose + D-glucose; Rattus norvegicus [Toda 2001]
- sucrose + H2O -> D-glucose + D-fructose; Bacillus subtilis, Weizmannia coagulans, Homo sapiens, Saccharomyces cerevisiae [Schönert 1998, Suzuki 1986, Skovbjerg 1979, Wiltz 1991, Deng 2014]
- sucrose + H2O -> D-glucose + D-fructose (small activity); Callorhinus ursinus [Wacker 1984]
- sucrose + H2O -> D-glucose + D-fructose (wild-type sucrase-isomaltase, no activity with the mutant isomaltase); Suncus murinus [Takesue 2001]
- trehalose + H2O -> 2 alpha-D-glucose; Bifidobacterium breve [Pokusaeva 2009]
- trehalose + H2O -> ?; Bacillus sp. (in: Bacteria), Bacillus sp. (in: Bacteria) SAM1606 [Noguchi 2003]
- trehalose + H2O -> ? (low activity); Bifidobacterium adolescentis [van den Broek 2003]
- trehalulose + H2O -> alpha-D-glucose + beta-D-fructose; Bifidobacterium breve [Pokusaeva 2009]
- turanose + H2O -> alpha-D-glucose + beta-D-fructose; Bifidobacterium breve [Pokusaeva 2009]
- turanose + H2O -> D-glucose + D-fructose; Weizmannia coagulans [Suzuki 1986]

Metals and ions:
- Li+, Ca2+, and Mg2+ ions show no significant effect on enzyme activity; Alkalihalophilus pseudofirmus [Wang 2017]
- Ca2+ (stabilization of activity by 1 mM at pH 5.6, 76°C); Thermoanaerobium sp. [Plant 1988]
- K+ (addition of K+ ions improves the amy112 activity by 12%); Alkalihalophilus pseudofirmus [Wang 2017]
- Mg2+ (stabilization of activity by 1 mM at pH 5.6, 76°C); Thermoanaerobium sp. [Plant 1988]
- Mn2+ (stabilization of activity by 1 mM at pH 5.6, 76°C); Thermoanaerobium sp. [Plant 1988]

Activators (+):
- gene expression and enzyme activity are changed by nutritional conditions; Homo sapiens [Gu 2006, Gu 2007]
- 2-mercaptoethanol (2.3fold increase of activity by 1 mM); Thermoanaerobium sp. [Plant 1988]
- dithiothreitol; Thermoanaerobium sp. [Plant 1988]
- GroEL (heat shock protein of the Hsp60 team, GenBank accession number AB025944, activates 1.56fold, revives the thermally denatured enzyme, stabilizes and improve the recombinant expression level in Escherichia coli); Parageobacillus thermoglucosidasius [Watanabe 2002]
- GroES (heat shock protein of the Hsp60 team, GenBank accession number AB025944, activates 1.44fold, revives the thermally denatured enzyme, stabilizes and improve the recombinant expression level in Escherichia coli); Parageobacillus thermoglucosidasius [Watanabe 2002]

Inhibitors (-):
- inhibition profiles of the individual N- and C-terminal catalytic subunits of the enzyme by clinical glucosidase inhibitors, acarbose and miglitol, and glucosidase inhibitors from an Ayurvedic remedy used for the treatment of type II diabetes, overview; Homo sapiens [Jones 2011]
- structure-activity relationship study of inhibitors, inhibitory effect of the inhibitors on the different enzyme activities, such as maltase, sucrase and isomaltase activity, overview, an increasing number of galloyl units in the molecule leads to an increase in inhibitory potency; Rattus norvegicus [Toda 2001]
- (-)-1-azafagomine (i.e.(3R,4R,5R)-4,5-dihydroxy-3-hydroxymethylhexahydropyridazine, competitive, slow inhibition process, difference in Ki values depend almost entirely on changes in the binding rate constant, direct binding model, some analogues of the compound are also inhibitory with less efficiency); Saccharomyces cerevisiae [Lohse 2000]
- (2R,3S,4S)-1-[(2S,3S)-2,4-dihydroxy-3-(tridecyloxy)butyl]-3,4-dihydroxy-2-(hydroxymethyl)tetrahydrothiophenium; Homo sapiens [Eskandari 2011]
- (2R,3S,4S)-1-[(2S,3S)-2,4-dihydroxy-3-methoxybutyl]-3,4-dihydroxy-2-(hydroxymethyl)tetrahydrothiophenium; Homo sapiens [Eskandari 2011]
- (2R,3S,4S)-1-[(2S,3S)-3-(benzyloxy)-2,4-dihydroxybutyl]-3,4-dihydroxy-2-(hydroxymethyl)tetrahydrothiophenium; Homo sapiens [Eskandari 2011]
- (2R,3S,4S)-1-[(2S,3S)-3-ethoxy-2,4-dihydroxybutyl]-3,4-dihydroxy-2-(hydroxymethyl)tetrahydrothiophenium; Homo sapiens [Eskandari 2011]
- (2S,3S,4S,5S)-2-(hydroxymethyl)-5-[3-(4-methylphenyl)propyl]pyrrolidine-3,4-diol; Rattus norvegicus [Natori 2014]
- (2S,3S,4S,5S)-2-(hydroxymethyl)-5-[4-(4-methoxyphenyl)butyl]pyrrolidine-3,4-diol; Rattus norvegicus [Natori 2014]
- (2S,3S,4S,5S)-2-[4-(3,5-difluorophenyl)butyl]-5-(hydroxymethyl)pyrrolidine-3,4-diol (good inhibition activities against intestinal isomaltase and sucrase); Rattus norvegicus [Natori 2014]
- 1,2,3-tri-O-galloyl-beta-D-glucose (about 20% inhibition at 1 mM); Rattus norvegicus [Toda 2001]
- 1,4-anhydro-4-thio-D-arabinitol; Rattus sp. [Minami 2008]
- 1,4-dideoxy-1,4-((S)-[(2S,3S)-2,4-dihydroxy-3-butyl]episulfoniumylidene)-D-arabinitol; Rattus sp. [Minami 2008]
- 1,4-dideoxy-1,4-(hydroxyethyliminiumyl)-D-arabinitol; Rattus sp. [Minami 2008]
- 1,4-dideoxy-1,4-[(S)-[(2S,3S)-2,4-dihydroxy-3-(sulfooxy)butyl]episulfoniumylidene]-D-arabinitol; Rattus sp. [Minami 2008]
- 1,4-dideoxy-1,4-[(S)-[(2S,3S)-2,4-dihydroxy-3-butyl]episulfoniumylidene]-D-arabinitol; Rattus sp. [Minami 2008]
- 1,4-dideoxy-1,4-imino-D-arabinitol; Rattus sp. [Minami 2008]
- 1,4-dideoxy-1,4-imino-L-arabinitol; Rattus sp. [Minami 2008]
- 1,4-imino-1,2,4-trideoxy-D-arabinitol; Rattus sp. [Minami 2008]
- 1-O-Galloyl-beta-D-glucose (about 15% inhibition at 1 mM, 34.4% inhibition at 5 mM); Rattus norvegicus [Toda 2001]
- 1-O-methyl-2,3-di-O-galloyl-beta-D-glucose (about 10% inhibition at 1 mM); Rattus norvegicus [Toda 2001]
- 1-O-methyl-alpha-D-glucose (42% inhibition by 62 mM); Thermoanaerobium sp. [Plant 1988]
- 1-O-methyl-beta-D-glucose (52% inhibition by 62 mM); Thermoanaerobium sp. [Plant 1988]
- 2,5-dideoxy-2,5-imino-D-glucitol; Rattus sp. [Minami 2008]
- 2,5-dideoxy-2,5-imino-D-mannitol; Rattus sp. [Minami 2008]
- 2,5-dideoxy-2,5-imino-L-mannitol; Rattus sp. [Minami 2008]
- 2-Amino-2-ethyl-1,3-propanediol (80% inhibition of isomaltase activity by 50 mM); Homo sapiens [Kano 1996]
- 2-amino-2-methyl-1,3-propanediol (almost complete inhibition of isomaltase activity by 50 mM); Homo sapiens [Kano 1996]
- 3'-O-methylponkoranol (inhibits the different subunits to different extents, with extraordinary selectivity for C-terminal subunit of the enzyme); Homo sapiens [Eskandari 2011]
- 4-nitrophenyl alpha-D-glucopyranoside; Saccharomyces cerevisiae [Deng 2014]
- acarbose; Homo sapiens, Saccharomyces cerevisiae [Sim 2010, Jones 2011, Sakulkeo 2022]
- Ba2+; Bacillus cereus [Suzuki 1986, Suzuki 1982a]
- Ba2+ (72% inhibition by 2 mM BaCl2); Weizmannia coagulans [Suzuki 1986]
- blintol (selenium analogue of salacinol); Homo sapiens [Jones 2011]
- Ca2+ (29% inhibition by 2 mM CaCl2); Weizmannia coagulans [Suzuki 1986]
- casuarictin (ellagtannin, from flower buds of Syzygium aromaticum, about 16% inhibition at 1 mM); Rattus norvegicus [Toda 2001]
- Cd2+ (complete inhibition); Weizmannia coagulans [Suzuki 1986]
- chymotrypsin (almost 25% of palatinase activity after incubation with 0.1 mg/ml for 30 min); Sus scrofa [Sj๖str๖m 1980]
- Co2+; Bacillus cereus [Suzuki 1986]
- Co2+ (96% inhibition by 2 mM in 20 mM borate buffer, pH 7.5 with p-nitrophenyl-alpha-D-glucopyranoside as substrate); Bacillus cereus [Suzuki 1982a]
- Co2+ (complete inhibition); Weizmannia coagulans [Suzuki 1986]
- conduritol-B-epoxide; Oryctolagus cuniculus [Quaroni 1974]
- conduritol-B-epoxide (complete inactivation by 0.024 mM); Callorhinus ursinus, Zalophus californianus [Wacker 1984]
- Cu2+; Bacillus cereus [Suzuki 1986]
- Cu2+ (95% inhibition by 2 mM in 20 mM borate buffer, pH 7.5 with p-nitrophenyl-alpha-D-glucopyranoside as substrate); Bacillus cereus [Suzuki 1982a]
- Cu2+ (96% inhibition by 2 mM CuCl2); Weizmannia coagulans [Suzuki 1986]
- Cu2+ (complete inhibition by 1 mM CuCl2); Bacillus sp. F5 [Yamamoto 1990]
- D-glucose; Bacillus cereus [Suzuki 1986, Suzuki 1982a]
- D-glucose (22% inhibition at 0.7 mM, glucose product inhibition regulates the activities of both enzyme SI subunits); Homo sapiens [Gericke 2017]
- D-glucose (52% inhibition by 10 mM, competitive); Weizmannia coagulans [Suzuki 1986]
- D-glucose (product inhibition, inhibition of 70.1% of activity by 110 mM); Thermoanaerobium sp. [Plant 1988]
- D-glucose (sucrase-isomaltase gene expression is negatively regulated by glucose); Homo sapiens [Gu 2007]
- de-O-sulfonated kotalanol; Homo sapiens [Eskandari 2011]
- de-O-sulfonated kotalanol (isolated from Salacia reticulata); Homo sapiens [Jones 2011]
- de-O-sulfonated ponkoranol; Homo sapiens [Eskandari 2011]
- de-O-sulfonated salacinol; Homo sapiens [Eskandari 2011]
- diethanolamine (about 80% inhibition of isomaltase activity by 50 mM); Homo sapiens [Kano 1996]
- DnaJ (the coexpression of the Hsp70 team chaperone protein leads to reduced activity); Parageobacillus thermoglucosidasius [Watanabe 2002]
- DnaK (the coexpression of the Hsp70 team chaperone protein leads to reduced activity); Parageobacillus thermoglucosidasius [Watanabe 2002]
- EDTA; Alkalihalophilus pseudofirmus [Wang 2017]
- EDTA (no inhibition by 2 mM at pH 7.5); Bacillus cereus, Weizmannia coagulans [Suzuki 1986, Suzuki 1982a]
- EDTA (rapid loss of activity at 1 mM, pH 5.6, 76°C); Thermoanaerobium sp. [Plant 1988]
- Elastase (almost 50% of palatinase activity after incubation with 0.1 mg/ml for 30 min); Sus scrofa [Sj๖str๖m 1980]
- eugeniin (ellagtannin, from flower buds of Syzygium aromaticum, about 18% inhibition at 1 mM); Rattus norvegicus [Toda 2001]
- Fe2+ (90% inhibition by 1 mM FeCl2); Bacillus sp. F5 [Yamamoto 1990]
- Fe2+ (complete inhibition by 2 mM in 20 mM borate buffer, pH 7.5 with p-nitrophenyl-alpha-D-glucopyranoside as substrate); Bacillus cereus [Suzuki 1982a]
- Fe3+ (86% inhibition by 2 mM FeCl3); Weizmannia coagulans [Suzuki 1986]
- gallic acid (8% inhibition at 5mM); Rattus norvegicus [Toda 2001]
- glucono-delta-lactone; Bacillus cereus [Suzuki 1986, Suzuki 1982a]
- glucono-delta-lactone (57% inhibition by 10 mM, competitive); Weizmannia coagulans [Suzuki 1986]
- GrpE (the coexpression of the Hsp70 team chaperone protein leads to reduced activity); Parageobacillus thermoglucosidasius [Watanabe 2002]
- hepatocyte nuclear factor-1alpha (gene expression of HNF-1alpha exhibits a positive correlation with that of sucrase-isomaltase regulated by glucose); Homo sapiens [Gu 2007]
- Hg2+; Bacillus cereus [Suzuki 1986]
- Hg2+ (99% inhibition by 2 mM HgCl2); Weizmannia coagulans [Suzuki 1986]
- Hg2+ (complete inhibition by 1 mM HgCl2); Bacillus sp. F5 [Yamamoto 1990]
- Hg2+ (complete inhibition by 2 mM in 20 mM borate buffer, pH 7.5 with p-nitrophenyl-alpha-D-glucopyranoside as substrate); Bacillus cereus [Suzuki 1982a]
- isofagomine (stereoisomer of (-)-1-azafagomine, racemic, competitive); Saccharomyces cerevisiae [Lohse 2000]
- isomaltose; Saccharomyces cerevisiae [Deng 2014]
- KCl (40% inhibition by 1 M); Bacillus subtilis [Schönert 1998]
- kotalanol; Homo sapiens [Sim 2010, Eskandari 2011]
- kotalanol (isolated from Salacia reticulata); Homo sapiens [Jones 2011]
- maltose (competitive inhibitor); Saccharomyces cerevisiae [Yamamoto 2010]
- maltose (competitive; competitive; mixed); Saccharomyces cerevisiae [Deng 2014]
- methyl alpha-D-glucopyranoside; Saccharomyces cerevisiae [Deng 2014]
- Mg2+ (42% inhibition by 2 mM MgCl2); Weizmannia coagulans [Suzuki 1986]
- miglitol; Homo sapiens [Jones 2011]
- Mn2+ (40% inhibition by 2 mM in 20 mM borate buffer, pH 7.5 with p-nitrophenyl-alpha-D-glucopyranoside as substrate); Bacillus cereus [Suzuki 1982a]
- Mn2+ (92% inhibition by 2 mM MbCl2); Weizmannia coagulans [Suzuki 1986]
- Monoethanolamine (about 70% inhibition of isomaltase activity by 50 mM); Homo sapiens [Kano 1996]
- monoiodoacetate (77% inhibition by 1 mM); Bacillus sp. F5 [Yamamoto 1990]
- mutant hepatocyte nuclear factor-1alpha (in the wild HNF-1alpha cells SI gene expression and enzyme activity is not significantly diminished); Homo sapiens [Gu 2006]
- mutant hepatocyte nuclear factor-1beta (in the wild HNF-1beta cells SI gene expression and enzyme activity is not significantly diminished); Homo sapiens [Gu 2006]
- N-ethylmaleimide (70% inactivation by 3.3 mM at room temperature after 10 min); Thermoanaerobium sp. [Plant 1988]
- N-trans-coumaroyltyramine (uncompetitive inhibition. According to molecular docking, binding occurs at the entrance of the active site); Saccharomyces cerevisiae [Sakulkeo 2022]
- N-trans-feruloyltyramine (uncompetitive inhibition. According to molecular docking, binding occurs at the entrance of the active site); Saccharomyces cerevisiae [Sakulkeo 2022]
- NaCl (50% inhibition by 500 mM); Bacillus subtilis [Schönert 1998]
- Ni2+ (94% inhibition by 2 mM NiCl2); Weizmannia coagulans [Suzuki 1986]
- p-chloromercuribenzoate (complete inhibition by 0.1 mM); Bacillus sp. F5 [Yamamoto 1990]
- p-chloromercuribenzoate (no inhibition by 2 mM with p-nitrophenyl-alpha-D-glucopyranoside as substrate); Bacillus cereus [Suzuki 1982a]
- p-nitrophenol; Bacillus cereus [Suzuki 1986, Suzuki 1982a]
- p-nitrophenol (complete inhibition by 2 mM); Weizmannia coagulans [Suzuki 1986]
- palatinose; Saccharomyces cerevisiae [Deng 2014]
- papain (proteolytic inactivation at 35°C, pH 6.8); Bacillus cereus, Parageobacillus thermoglucosidasius [Suzuki 1982b]
- Pb2+; Bacillus cereus [Suzuki 1986]
- Pb2+ (90% inhibition by 2 mM in 20 mM borate buffer, pH 7.5 with p-nitrophenyl-alpha-D-glucopyranoside as substrate); Bacillus cereus [Suzuki 1982a]
- Pb2+ (complete inhibition); Weizmannia coagulans [Suzuki 1986]
- Pb2+ (complete inhibition by 1 mM PbCl2); Bacillus sp. F5 [Yamamoto 1990]
- penta-O-galloyl-beta-D-glucose (about 40% inhibition at 1-5 mM); Rattus norvegicus [Toda 2001]
- phenol (in combination with Tris most potent inhibitor); Weizmannia coagulans [Suzuki 1986]
- phenyl alpha-D-glucoside; Bacillus cereus [Suzuki 1986, Suzuki 1982a]
- phenyl alpha-D-glucoside (58% inhibition by 10 mM); Weizmannia coagulans [Suzuki 1986]
- Phenyl alpha-maltoside (92% inhibition by 10 mM, noncompetitive); Weizmannia coagulans [Suzuki 1986]
- pronase E (proteolytic inactivation at 35°C, pH 6.8); Bacillus cereus, Parageobacillus thermoglucosidasius [Suzuki 1982b]
- salacinol; Homo sapiens [Eskandari 2011]
- salacinol (isolated from Salacia reticulata); Homo sapiens [Jones 2011]
- scopoletin (mixed-type inhibition. According to molecular docking, binding occurs at the entrance of the active site); Saccharomyces cerevisiae [Sakulkeo 2022]
- SDS (96% inhibition by 3.5 mM under standard conditions); Thermoanaerobium sp. [Plant 1988]
- Sn2+ (complete inhibition); Weizmannia coagulans [Suzuki 1986]
- subtilisin BPN' (proteolytic inactivation at 35°C, pH 6.8); Bacillus cereus, Parageobacillus thermoglucosidasius [Suzuki 1982b]
- sucrose; Saccharomyces cerevisiae [Khan 1967]
- triethanolamine (about 80% inhibition of isomaltase activity by 50 mM); Homo sapiens [Kano 1996]
- Tris; Bacillus cereus [Suzuki 1986]
- Tris (89% inhibition by 5 mM, competitive); Weizmannia coagulans [Suzuki 1986]
- Tris (93% inhibition by 5 mM); Bacillus cereus [Suzuki 1982a]
- Tris (complete inhibition of isomaltase activity by 50 mM); Homo sapiens [Kano 1996]
- Trypsin (almost 25% of palatinase activity after incubation with 0.1 mg/ml for 30 min); Sus scrofa [Sj๖str๖m 1980]
- Trypsin (proteolytic inactivation at 35°C, pH 6.8); Bacillus cereus, Parageobacillus thermoglucosidasius [Suzuki 1982b]
- Urea; Bacillus cereus, Weizmannia coagulans [Suzuki 1987, Suzuki 1986]
- Urea (26% inhibition by 4 mM under standard conditions); Thermoanaerobium sp. [Plant 1988]
- Urea (50% inactivation after treatment with 1.42 M at 25°C or 0.74 M at 35°C for 5 h); Bacillus cereus [Suzuki 1982a]
- Urea (50% inactivation after treatment with 4.6 M for 5 h at 25°C and pH 6.8); Weizmannia coagulans [Suzuki 1986]
- Urea (50% inactivation after treatment with 8.7 M for 5 h at 25°C or 2.4 M at 60°C and pH 6.8); Bacillus thermoamyloliquefaciens KP1071 [Suzuki 1987]
- Urea (50% inactivation after treatment with 9.2 M for 5 h at 25°C or 2.7 M at 60°C and pH 6.8); Parageobacillus thermoglucosidasius [Suzuki 1987]
- Zn2+; Bacillus cereus [Suzuki 1986]
- Zn2+ (96% inhibition by 2 mM in 20 mM borate buffer, pH 7.5 with p-nitrophenyl-alpha-D-glucopyranoside as substrate); Bacillus cereus [Suzuki 1982a]
- Zn2+ (99% inhibition by 1 mM ZnCl2); Bacillus sp. F5 [Yamamoto 1990]
- Zn2+ (complete inhibition); Weizmannia coagulans [Suzuki 1986]
- Zn2+ (rapid inactivation by 1 mM possibly through interaction with free thiol groups of the enzyme); Thermoanaerobium sp. [Plant 1988]

Enzyme: EC 3.2.1.10: oligo-1,6-glucosidase.

References:
[Hauri 1979] Hauri, H.P.; Quaroni, A.; Isselbacher, K.J. Biogenesis of intestinal plasma membrane: posttranslational route and cleavage of sucrase-isomaltase (1979), Proc. Natl. Acad. Sci. USA, 76, 5183-5186.
[Sj๖str๖m 1980] Sj๖str๖m, H.; Noren, O.; Christiansen, L.; Wacker, H.; Semenza, G. A fully active, two-active-site, single-chain sucrase-isomaltase from pig small intestine. Implications for the biosynthesis of a mammalian integral stalked membrane protein (1980), J. Biol. Chem., 255, 11332-11338.
[Galand 1990] Galand, G. First purification and characterization of a sucrase-isomaltase from goose kidney microvillous membrane (1990), Biochim. Biophys. Acta, 1033, 35-40.
[Beaulieu 1990] Beaulieu, J.F.; Weiser, M.M.; Herrera, L.; Quaroni, A. Detection and characterization of sucrase-isomaltase in adult human colon and in colonic polyps (1990), Gastroenterology, 98, 1467-1477.
[Kano 1996] Kano, T.; Usami, Y.; Adachi, T.; Tatematsu, M.; Hirano, K. Inhibition of purified human sucrase and isomaltase by ethanolamine derivatives (1996), Biol. Pharm. Bull., 19, 341-344.
[Schönert 1998] Schönert, S.; Buder, T.; Dahl, M.K. Identification and enzymatic characterization of the maltose-inducible alpha-glucosidase MalL (sucrase-isomaltase-maltase) of Bacillus subtilis (1998), J. Bacteriol., 180, 2574-2578.
[Watanabe 1989] Watanabe, K.; Iha, H.; Ohashi, A.; Suzuki, Y. Cloning and expression in Escherichia coli of an extremely thermostable oligo-1,6-glucosidase gene from Bacillus thermoglucosidasius (1989), J. Bacteriol., 171, 1219-1222.
[Plant 1988] Plant, A.R.; Parratt, S.; Daniel, R.M.; Morgan, H.W. A cell-associated oligo-1,6-alpha-glucosidase from an extremely thermophilic anaerobic bacterium, Thermoanaerobium Tok6-B1 (1988), Biochem. J., 255, 865-868.
[Suzuki 1987] Suzuki, Y.; Oishi, K.; Nakano, H.; Nagayama, T. A strong correlation between the increase in number of proline residues and the rise in thermostability of five Bacillus oligo-1,6-glucosidases (1987), Appl. Microbiol. Biotechnol., 26, 546-551.
[Kakefuda 1986] Kakefuda, G.; Duke, S.H.; Hostak, M.S. Chloroplast and extrachloroplast starch-degrading enzymes in Pisum sativum L. (1986), Planta, 168, 175-182.
[Suzuki 1986] Suzuki, Y.; Tomura, Y. Purification and characterization of Bacillus coagulans oligo-1,6-glucosidase (1986), Eur. J. Biochem., 158, 77-83.
[Suzuki 1984] Suzuki, Y.; Tamagawa, S. The lack of identity between Bacillus stearothermophilus and Bacillus thermoglucosidases in serological patterns of exo-oligo-1,6-glucosidase and exo-alpha-1,4-glucosidase (1984), Appl. Microbiol. Biotechnol., 20, 218-220.
[Wacker 1984] Wacker, H.; Aggeler, R.; Kretchmer, N.; O'Neill, B.; Takesue, Y.; Semenza, G. A two-active site one-polypeptide enzyme: the isomaltase from sea lion small intestinal brush-border membrane. Its possible phylogenetic relationship with sucrase-isomaltase (1984), J. Biol. Chem., 259, 4878-4884.
[Suzuki 1983] Suzuki, Y.; Takii, Y.; Taguchi, H. A simplified method of the purification of Bacillus cereus ATCC 7064 exo-oligo-1,6-glucosidase by the use of immunosorbent (1983), Eur. J. Appl. Microbiol. Biotechnol., 18, 254-256.
[Suzuki 1982a] Suzuki, Y.; Aoki, R.; Hayashi, H. Assignment of a p-nitrophenyl-alpha-D-glucopyranoside hydrolyzing alpha-glucosidase of Bacillus cereus ATCC 7064 to an exo-oligo-1,6-glucosidase (1982), Biochim. Biophys. Acta, 704, 476-483.
[Suzuki 1982b] Suzuki, Y.; Imai, T. Abnormally high tolerance against proteolysis of an exo-oligo-1,6-glucosidase from a thermophile Bacillus thermoglucosidius KP 1006, compared with its mesophilic counterpart from Bacillus cereus ATCC 7064 (1982), Biochim. Biophys. Acta, 705, 124-126.
[Skovbjerg 1979] Skovbjerg, H.; Sjoestroem, H.; Noren, O. Does sucrase-isomaltase always exist as a complex in human intestine? (1979), FEBS Lett., 108, 399-402.
[Suzuki 1979] Suzuki, Y.; Ueda, Y.; Nakamura, N.; Abe, S. Hydrolysis of low molecular weight isomaltosaccharides by a p-nitrophenyl-alpha-D-glucopyranoside-hydrolyzing alpha-glucosidase from a thermophile, Bacillus thermoglucosidius KP 1006 (1979), Biochim. Biophys. Acta, 566, 62-66.
[Quaroni 1974] Quaroni, A.; Gershon, E.; Semenza, G. Affinity labeling of the active sites in the sucrase-isomaltase complex from small intestine (1974), J. Biol. Chem., 249, 6424-6433.
[Yamamoto 1990] Yamamoto, M.; Horikoshi, K. Purification and properties of an oligo-1,6-glucosidase from alkalophilic Bacillus species (1990), Carbohydr. Res., 197, 227-235.
[Watanabe 1991] Watanabe, K.; Kitamura, K.; Hata, Y.; Katsube, Y.; Suzuki, Y. Overproduction, purification and crystallization of Bacillus cereus oligo-1,6-glucosidase (1991), FEBS Lett., 290, 221-223.
[Wiltz 1991] Wiltz, O.; O'Hara, C.J.; Steele, G.D.; Mercurio, A.M. Expression of enzymatically active sucrase-isomaltase is a ubiquitous property of colon adenocarcinomas (1991), Gastroenterology, 100, 1266-1278.
[Khan 1967] Khan, N.A.; Eaton, N.R. Purification and characterization of maltase and alpha-methyl glucosidase from yeast (1967), Biochim. Biophys. Acta, 146, 173-180.
[van den Broek 2003] van den Broek, L.A.M.; Struijs, K.; Verdoes, J.C.; Beldman, G.; Voragen, A.G.J. Cloning and characterization of two alpha-glucosidases from Bifidobacterium adolescentis DSM20083 (2003), Appl. Microbiol. Biotechnol., 61, 55-60.
[Lohse 2000] Lohse, A.; Hardlei, T.; Jensen, A.; Plesner, I.W.; Bols, M. Investigation of the slow inhibition of almond beta-glucosidase and yeast isomaltase by 1-azasugar inhibitors: evidence for the 'direct binding' model (2000), Biochem. J., 349, 211-215.
[Takesue 2001] Takesue, Y.; Yokota, K.; Oda, S.; Takesue, S. Comparison of sucrase-free isomaltase with sucrase-isomaltase purified from the house musk shrew Suncus murinus (2001), Biochim. Biophys. Acta, 1544, 341-349.
[Toda 2001] Toda, M.; Kawabata, J.; Kasai, T. Inhibitory effects of ellagi- and gallotannins on rat intestinal alpha-glucosidase complexes (2001), Biosci. Biotechnol. Biochem., 65, 542-547.
[Watanabe 2002] Watanabe, K.; Fujiwara, H.; Inui, K.; Suzuki, Y. Oligo-1,6-glucosidase from a thermophile, Bacillus thermoglucosidasius KP1006, was efficiently produced by combinatorial expression of GroEL in Escherichia coli (2002), Biotechnol. Appl. Biochem., 35, 35-43.
[Frandsen 2002] Frandsen, T.P.; Palcic, M.M.; Svensson, B. Substrate recognition by three family 13 yeast alpha-glucosidases. Evaluation of deoxygenated and conformationally biased isomaltosides (2002), Eur. J. Biochem., 269, 728-734.
[Noguchi 2003] Noguchi, A.; Yano, M.; Ohshima, Y.; Hemmi, H.; Inohara-ochiai, M.; Okada, M.; Min, K.s.; Nakayama, T.; Nishino, T. Deciphering the molecular basis of the broad substrate specificity of alpha-glucosidase from Bacillus sp. SAM1606 (2003), J. Biochem., 134, 543-550.
[Gu 2006] Gu, N.; Adachi, T.; Takeda, J.; Aoki, N.; Tsujimoto, G.; Ishihara, A.; Tsuda, K.; Yasuda, K. Sucrase-isomaltase gene expression is inhibited by mutant hepatocyte nuclear factor (HNF)-1alpha and mutant HNF-1beta in Caco-2 cells (2006), J. Nutr. Sci. Vitaminol., 52, 105-112.
[Gu 2007] Gu, N.; Adachi, T.; Matsunaga, T.; Tsujimoto, G.; Ishihara, A.; Yasuda, K.; Tsuda, K. HNF-1alpha participates in glucose regulation of sucrase-isomaltase gene expression in epithelial intestinal cells (2007), Biochem. Biophys. Res. Commun., 353, 617-622.
[Pokusaeva 2009] Pokusaeva, K.; OConnell-Motherway, M.; Zomer, A.; Fitzgerald, G.F.; van Sinderen, D. Characterization of two novel alpha-glucosidases from Bifidobacterium breve UCC2003 (2009), Appl. Environ. Microbiol., 75, 1135-1143.
[Minami 2008] Minami, Y.; Kuriyama, C.; Ikeda, K.; Kato, A.; Takebayashi, K.; Adachi, I.; Fleet, G.W.; Kettawan, A.; Okamoto, T.; Asano, N. Effect of five-membered sugar mimics on mammalian glycogen-degrading enzymes and various glucosidases (2008), Bioorg. Med. Chem., 16, 2734-2740.
[Quezada-Calvillo 2008] Quezada-Calvillo, R.; Sim, L.; Ao, Z.; Hamaker, B.R.; Quaroni, A.; Brayer, G.D.; Sterchi, E.E.; Robayo-Torres, C.C.; Rose, D.R.; Nichols, B.L. Luminal starch substrate "brake" on maltase-glucoamylase activity is located within the glucoamylase subunit (2008), J. Nutr., 138, 685-692.
[Sim 2010] Sim, L.; Willemsma, C.; Mohan, S.; Naim, H.Y.; Pinto, B.M.; Rose, D.R. Structural basis for substrate selectivity in human maltase-glucoamylase and sucrase-isomaltase N-terminal domains (2010), J. Biol. Chem., 285, 17763-17770.
[Jones 2011] Jones, K.; Sim, L.; Mohan, S.; Kumarasamy, J.; Liu, H.; Avery, S.; Naim, H.Y.; Quezada-Calvillo, R.; Nichols, B.L.; Pinto, B.M.; Rose, D.R. Mapping the intestinal alpha-glucogenic enzyme specificities of starch digesting maltase-glucoamylase and sucrase-isomaltase (2011), Bioorg. Med. Chem., 19, 3929-3934.
[Eskandari 2011] Eskandari, R.; Jones, K.; Rose, D.R.; Pinto, B.M. Selectivity of 3-O-methylponkoranol for inhibition of N- and C-terminal maltase glucoamylase and sucrase isomaltase, potential therapeutics for digestive disorders or their sequelae (2011), Bioorg. Med. Chem. Lett., 21, 6491-6494.
[Yamamoto 2010] Yamamoto, K.; Miyake, H.; Kusunoki, M.; Osaki, S. Crystal structures of isomaltase from Saccharomyces cerevisiae and in complex with its competitive inhibitor maltose (2010), FEBS J., 277, 4205-4214.
[Choi 2013] Choi, K.H.; Hwang, S.; Cha, J. Identification and characterization of MalA in the maltose/maltodextrin operon of Sulfolobus acidocaldarius DSM639 (2013), J. Bacteriol., 195, 1789-1799.
[Natori 2014] Natori, Y.; Sakuma, T.; Yoshimura, Y.; Kinami, K.; Hirokami, Y.; Sato, K.; Adachi, I.; Kato, A.; Takahata, H. Synthesis and biological evaluation of alpha-1-C-4'-arylbutyl-L-arabinoiminofuranoses, a new class of alpha-glucosidase inhibitors (2014), Bioorg. Med. Chem. Lett., 24, 3298-3301.
[Deng 2014] Deng, X.; Petitjean, M.; Teste, M.; Kooli, W.; Tranier, S.; Francois, J.; Parrou, J. Similarities and differences in the biochemical and enzymological properties of the four isomaltases from Saccharomyces cerevisiae (2014), FEBS Open Bio, 4, 200-212.
[Wang 2017] Wang, S.; Wang, Q.; Zhou, Y.; Lu, Z.; Zhang, G.; Ma, Y. A new GH13 alpha-glucosidase from alkaliphilic Bacillus pseudofirmus 703 with both exo-alpha-1, 4-glucosidase and oligo-1, 6-glucosidase activities toward amylopectin (2017), Int. J. Biol. Macromol., 101, 973-982 .
[Delgado 2017] Delgado, S.; Florez, A.B.; Guadamuro, L.; Mayo, B. Genetic and biochemical characterization of an oligo-alpha-1,6-glucosidase from Lactobacillus plantarum (2017), Int. J. Food Microbiol., 246, 32-39 .
[Gericke 2017] Gericke, B.; Schecker, N.; Amiri, M.; Naim, H.Y. Structure-function analysis of human sucrase-isomaltase identifies key residues required for catalytic activity (2017), J. Biol. Chem., 292, 11070-11078 .
[Sakulkeo 2022] Sakulkeo, O.; Wattanapiromsakul, C.; Pitakbut, T.; Dej-Adisai, S. Alpha-glucosidase inhibition and molecular docking of isolated compounds from traditional Thai medicinal plant, Neuropeltis racemosa Wall (2022), Molecules, 27, 639.